Malonyl-CoA biosynthesis in Streptococcus thermophilus (strain ATCC BAA-250 / LMG 18311)

Class: Lipid metabolism

Sub-pathway: malonyl-CoA from acetyl-CoA
Step 1 of 1: Acetyl-coenzyme A carboxylase carboxyl transferase subunit alpha, gene accA (stu0393), UniProt Q5M5R1, EC 2.1.3.15
  N(6)-carboxybiotinyl-L-lysyl-[protein] + acetyl-CoA = N(6)-biotinyl-L-lysyl-[protein] + malonyl-CoA [RHEA:54728]
  Location: Cytoplasm
  Evidence for the pathway: by sequence model
Step 1 of 1: Acetyl-coenzyme A carboxylase carboxyl transferase subunit beta, gene accD (stu0392), UniProt Q5M5R2, EC 2.1.3.15
  N(6)-carboxybiotinyl-L-lysyl-[protein] + acetyl-CoA = N(6)-biotinyl-L-lysyl-[protein] + malonyl-CoA [RHEA:54728]
  Cofactors: Zn(2+)
  Location: Cytoplasm
  Function: Component of the acetyl coenzyme A carboxylase (ACC) complex. Biotin carboxylase (BC) catalyzes the carboxylation of biotin on its carrier protein (BCCP) and then the CO(2) group is transferred by the transcarboxylase to acetyl-CoA to form malonyl-CoA.
  Evidence for the pathway: by sequence model
